MNXR109656: dTDP-4-oxo-2,6-dideoxy-D-glucose:NADP+ 3-oxidoreductase

Reaction: H(+) (MNXM1) + dTDP-3,4-didehydro-2,6-dideoxy-alpha-D-glucose (MNXM6260) + NADPH (MNXM738702) = dTDP-4-dehydro-2,6-dideoxy-alpha-D-glucose (MNXM5728) + NADP(+) (MNXM5)
Mass and charge balanced.
EC numbers: 1.1.1.-; 1.1.1.384 (dTDP-3,4-didehydro-2,6-dideoxy-alpha-D-glucose 3-reductase)

The same reaction in each source database:
- KEGG R05526 (dTDP-4-oxo-2,6-dideoxy-D-glucose:NADP+ 3-oxidoreductase): dTDP-3,4-dioxo-2,6-dideoxy-D-glucose + NADPH + H+ <=> dTDP-4-oxo-2,6-dideoxy-D-glucose + NADP+
- MetaCyc RXN-16262: dTDP-4-dehydro-2,6-dideoxy-alpha-D-threo-hexopyranose + NADP+ <= dTDP-3,4-didehydro-2,6-dideoxy-alpha-D-glucose + NADPH + H+
- Rhea 44624: dTDP-4-dehydro-2,6-dideoxy-alpha-D-glucose + NADP(+) = dTDP-3,4-didehydro-2,6-dideoxy-alpha-D-glucose + NADPH + H(+)
- ModelSEED rxn14275 (dTDP-4-oxo-2,6-dideoxy-D-glucose:NADP+ 3-oxidoreductase; R05526): NADPH + H+ + dTDP-3,4-dioxo-2,6-dideoxy-D-glucose = NADP + dTDP-4-oxo-2,6-dideoxy-D-glucose
- ModelSEED rxn39505 (dTDP-4-oxo-2,6-dideoxy-D-glucose:NADP+ 3-oxidoreductase): NADPH + H+ + dTDP-3,4-dioxo-2,6-dideoxy-D-glucose = NADP + dTDP-4-oxo-2,6-dideoxy-alpha-D-glucose
